1,4-dihydroxy-2-naphthoate biosynthesis in Mycobacterium tuberculosis (strain ATCC 25177 / H37Ra)

Class: Quinol/quinone metabolism

Sub-pathway: 1,4-dihydroxy-2-naphthoate from chorismate
Step 2 of 7: 2-succinyl-5-enolpyruvyl-6-hydroxy-3-cyclohexene-1-carboxylate synthase, gene menD (MRA_0562), UniProt A5TZT5, EC 2.2.1.9
  isochorismate + 2-oxoglutarate + H(+) = 5-enolpyruvoyl-6-hydroxy-2-succinyl-cyclohex-3-ene-1-carboxylate + CO2 [RHEA:25593]
  Cofactors: Mg(2+), Mn(2+), thiamine diphosphate
  Evidence for the pathway: by sequence model
Step 4 of 7: o-succinylbenzoate synthase, gene menC (MRA_0560), UniProt A5TZT3, EC 4.2.1.113
  (1R,6R)-6-hydroxy-2-succinyl-cyclohexa-2,4-diene-1-carboxylate = 2-succinylbenzoate + H2O [RHEA:10196]
  Cofactors: a divalent metal cation
  Evidence for the pathway: by sequence model
